Compound: Aripiprazole
KEGG compound C12564

[Properties]
Formula: C23H27Cl2N3O2
Exact mass: 447.1480
Mol weight: 448.38

[Classification]
Prodrugs [br08324.html]

[Comment]
Same as: D01164

[Cross-references]
CAS: 129722-12-9
PubChem: 582954
ChEBI: 31236
PDB-CCD: 9SC[PDBj]
J-GLOBAL: J573.417G
